CDC42BPG
Organism: Homo sapiens
Identifier: Q6DT37
Protein name: Serine/threonine-protein kinase MRCK gamma

Regulation collected from pathway and interaction resources:
1. SP1 (Transcription factor Sp1) induces transcription of CDC42BPG [ExTRI, TRRUST, DoRothEA confidence D; PMID 15194684]
2. Binding partners, no direction known: RHOQ [Lit-BM-17, SPIKE; PMID 15194684, 17145710]; TBK1 [HINT, InnateDB, IntAct; PMID 21903422, 32707033]

Intercellular roles and location: intracellular, receptor